# MT-ND1
Organism: Homo sapiens
Identifier: P03886
Protein name: NADH-ubiquinone oxidoreductase chain 1

Regulation collected from pathway and interaction resources:
1. NDUFAF1 (Complex I intermediate-associated protein 30, mitochondrial) acts on MT-ND1 [ACSN, HINT; PMID 15526035, 16200211, 16218961, 17344420, 20025615, 20816094, 17557076]
2. hsa-miR-1-3p targets the mRNA of MT-ND1 [miRTarBase; PMID 25083871]
3. Binding partners, no direction known: NAMPT [Lit-BM-17, SPIKE; PMID 18486613]; NDUFS7 [HINT, HPRD; PMID 28844695, 11418099]

Intercellular roles and location: intracellular, transmembrane